Curated chemical-gene interactions, Comparative Toxicogenomics Database
Organism: organism not stated

The compound results in decreased activity of protein:
- PTAFR (PMID 16386349)

Interactions in context:
- the compound binds to and results in decreased activity of PTAFR protein (PMID 21432021)

Compound: bepafant (MeSH C063964)
